PreQ1 regulon
Leuconostoc mesenteroides subsp. mesenteroides ATCC 8293, RegPrecise 3

Biological process: Queuosine biosynthesis
Effector: Pre-queuosine1
Regulator family: RF00522
Regulog: PreQ1 - Lactobacillaceae
Regulator type: RNA regulatory element
Size: 3 genes in 2 operons
Method: comparative genomics reconstruction; positions are relative to the first gene's start codon

Regulated operons:
- iunH-qrtT. Element: CCGGACTGGTTCGGA... at -89 (score 31.7). Genes: iunH (LEUM_0759): preQ1-regulated inosine-uridine nucleoside hydrolase (EC 3.2.2.1); qrtT (LEUM_0760): Substrate-specific component STY3230 of queuosine-regulated ECF transporter.
- queT. Element: AATAATAGCGGTTCA... at -53 (score 46). Genes: queT (LEUM_1240): Substrate-specific component QueT (COG4708) of predicted queuosine-regulated ECF transporter.
